Organism: Arabidopsis thaliana
Source: PlantGSEA

Genes (32):
APR3, ARCK1, ARD3, AT2G04050, AT2G04070, AT2G18190, AT3G07350, AT4G20390, AT4G22870, AT4G33960, AT4G39675, AT5G25240, ATSDI1, BCB, CRK6, CYP81D8, DFR, DREB26, ELIP2, FMO GS-OX1, FMO GS-OX3, LSU2, LURP1, MRU1, NIP2;1,
PAD3, PCC1, SHM7, SIS, SUS4, TAT3, XPL1

Set: WAN_MUTANT_CHITOOCTAOSE-TREATED_WATER-TREATED_DIFF
Differentially regulated by 1.5 fold (P <0.05) in the mutant by chitooctaose 30 minutes after treatment as revealed by the comparison between the chitooctaose-treated and water treated samples. The expression pattern of these genes in the similarly treated wild-type plants was also included after the mutant Data. WT: wild-type Col-0; Mu: the atLysM RLK1 mutant; 8mer: treatment with chitooctaose; water: treatment with distilled water; I, II, and III: biological replicates. False Discovery Rate (Number) of 200 permutations: Median: 0.0% (0), and 90th percentile: 97.0% (32). (Table 2 PubmedID:18263776)
Collection: Literature
